Curated chemical-gene interactions, Comparative Toxicogenomics Database
Organism: Platichthys flesus

Interactions in context:
- [Herbicides co-treated with 1-aminomethylphosphonic acid co-treated with mecoprop co-treated with the compound co-treated with 2,4-Dichlorophenoxyacetic Acid] results in increased expression of A2M mRNA (PMID 20566314)
- [Herbicides co-treated with 1-aminomethylphosphonic acid co-treated with mecoprop co-treated with the compound co-treated with 2,4-Dichlorophenoxyacetic Acid] results in increased expression of ACTG1 mRNA (PMID 20566314)
- [Herbicides co-treated with 1-aminomethylphosphonic acid co-treated with mecoprop co-treated with the compound co-treated with 2,4-Dichlorophenoxyacetic Acid] results in decreased expression of AHSG mRNA (PMID 20566314)
- [Herbicides co-treated with 1-aminomethylphosphonic acid co-treated with mecoprop co-treated with the compound co-treated with 2,4-Dichlorophenoxyacetic Acid] results in decreased expression of ANTIPROT1 mRNA (PMID 20566314)
- [Herbicides co-treated with 1-aminomethylphosphonic acid co-treated with mecoprop co-treated with the compound co-treated with 2,4-Dichlorophenoxyacetic Acid] results in decreased expression of APOB mRNA (PMID 20566314)
- [Herbicides co-treated with 1-aminomethylphosphonic acid co-treated with mecoprop co-treated with the compound co-treated with 2,4-Dichlorophenoxyacetic Acid] results in decreased expression of APOC1 mRNA (PMID 20566314)
- [Herbicides co-treated with 1-aminomethylphosphonic acid co-treated with mecoprop co-treated with the compound co-treated with 2,4-Dichlorophenoxyacetic Acid] results in increased expression of APOEA mRNA (PMID 20566314)
- [Herbicides co-treated with 1-aminomethylphosphonic acid co-treated with mecoprop co-treated with the compound co-treated with 2,4-Dichlorophenoxyacetic Acid] results in increased expression of APOH mRNA (PMID 20566314)
- [Herbicides co-treated with 1-aminomethylphosphonic acid co-treated with mecoprop co-treated with the compound co-treated with 2,4-Dichlorophenoxyacetic Acid] results in increased expression of ASPDH mRNA (PMID 20566314)
- [Herbicides co-treated with 1-aminomethylphosphonic acid co-treated with mecoprop co-treated with the compound co-treated with 2,4-Dichlorophenoxyacetic Acid] results in decreased expression of ATP5MC3 mRNA (PMID 20566314)
- [Herbicides co-treated with 1-aminomethylphosphonic acid co-treated with mecoprop co-treated with the compound co-treated with 2,4-Dichlorophenoxyacetic Acid] results in decreased expression of BHMT mRNA (PMID 20566314)
- [Herbicides co-treated with 1-aminomethylphosphonic acid co-treated with mecoprop co-treated with the compound co-treated with 2,4-Dichlorophenoxyacetic Acid] results in increased expression of C1R mRNA (PMID 20566314)
- [Herbicides co-treated with 1-aminomethylphosphonic acid co-treated with mecoprop co-treated with the compound co-treated with 2,4-Dichlorophenoxyacetic Acid] results in increased expression of CHT10 mRNA (PMID 20566314)
- [Herbicides co-treated with 1-aminomethylphosphonic acid co-treated with mecoprop co-treated with the compound co-treated with 2,4-Dichlorophenoxyacetic Acid] results in decreased expression of CORO2A mRNA (PMID 20566314)
- [Herbicides co-treated with 1-aminomethylphosphonic acid co-treated with mecoprop co-treated with the compound co-treated with 2,4-Dichlorophenoxyacetic Acid] results in increased expression of COX7C mRNA (PMID 20566314)
- [Herbicides co-treated with 1-aminomethylphosphonic acid co-treated with mecoprop co-treated with the compound co-treated with 2,4-Dichlorophenoxyacetic Acid] results in decreased expression of CYP2K5 mRNA (PMID 20566314)
- [Herbicides co-treated with 1-aminomethylphosphonic acid co-treated with mecoprop co-treated with the compound co-treated with 2,4-Dichlorophenoxyacetic Acid] results in decreased expression of EEF2 mRNA (PMID 20566314)
- [Herbicides co-treated with 1-aminomethylphosphonic acid co-treated with mecoprop co-treated with the compound co-treated with 2,4-Dichlorophenoxyacetic Acid] results in decreased expression of F11 mRNA (PMID 20566314)
- [Herbicides co-treated with 1-aminomethylphosphonic acid co-treated with mecoprop co-treated with the compound co-treated with 2,4-Dichlorophenoxyacetic Acid] results in decreased expression of F2 mRNA (PMID 20566314)
- [Herbicides co-treated with 1-aminomethylphosphonic acid co-treated with mecoprop co-treated with the compound co-treated with 2,4-Dichlorophenoxyacetic Acid] results in decreased expression of FGA mRNA (PMID 20566314)
- [Herbicides co-treated with 1-aminomethylphosphonic acid co-treated with mecoprop co-treated with the compound co-treated with 2,4-Dichlorophenoxyacetic Acid] results in decreased expression of FGB mRNA (PMID 20566314)
- [Herbicides co-treated with 1-aminomethylphosphonic acid co-treated with mecoprop co-treated with the compound co-treated with 2,4-Dichlorophenoxyacetic Acid] results in increased expression of FGB mRNA (PMID 20566314)
- [Herbicides co-treated with 1-aminomethylphosphonic acid co-treated with mecoprop co-treated with the compound co-treated with 2,4-Dichlorophenoxyacetic Acid] results in decreased expression of FGG mRNA (PMID 20566314)
- [Herbicides co-treated with 1-aminomethylphosphonic acid co-treated with mecoprop co-treated with the compound co-treated with 2,4-Dichlorophenoxyacetic Acid] results in decreased expression of GAMT mRNA (PMID 20566314)
- [Herbicides co-treated with 1-aminomethylphosphonic acid co-treated with mecoprop co-treated with the compound co-treated with 2,4-Dichlorophenoxyacetic Acid] results in decreased expression of HABP2 mRNA (PMID 20566314)
- [Herbicides co-treated with 1-aminomethylphosphonic acid co-treated with mecoprop co-treated with the compound co-treated with 2,4-Dichlorophenoxyacetic Acid] results in decreased expression of HS90B mRNA (PMID 20566314)
- [Herbicides co-treated with 1-aminomethylphosphonic acid co-treated with mecoprop co-treated with the compound co-treated with 2,4-Dichlorophenoxyacetic Acid] results in decreased expression of IGFALS mRNA (PMID 20566314)
- [Herbicides co-treated with 1-aminomethylphosphonic acid co-treated with mecoprop co-treated with the compound co-treated with 2,4-Dichlorophenoxyacetic Acid] results in increased expression of KLKB1 mRNA (PMID 20566314)
- [Herbicides co-treated with 1-aminomethylphosphonic acid co-treated with mecoprop co-treated with the compound co-treated with 2,4-Dichlorophenoxyacetic Acid] results in decreased expression of LECT2 mRNA (PMID 20566314)
- [Herbicides co-treated with 1-aminomethylphosphonic acid co-treated with mecoprop co-treated with the compound co-treated with 2,4-Dichlorophenoxyacetic Acid] results in decreased expression of MAT1A mRNA (PMID 20566314)
- [Herbicides co-treated with 1-aminomethylphosphonic acid co-treated with mecoprop co-treated with the compound co-treated with 2,4-Dichlorophenoxyacetic Acid] results in decreased expression of MDH1 mRNA (PMID 20566314)
- [Herbicides co-treated with 1-aminomethylphosphonic acid co-treated with mecoprop co-treated with the compound co-treated with 2,4-Dichlorophenoxyacetic Acid] results in decreased expression of MID1IP1 mRNA (PMID 20566314)
- [Herbicides co-treated with 1-aminomethylphosphonic acid co-treated with mecoprop co-treated with the compound co-treated with 2,4-Dichlorophenoxyacetic Acid] results in increased expression of MINPP1 mRNA (PMID 20566314)
- [Herbicides co-treated with 1-aminomethylphosphonic acid co-treated with mecoprop co-treated with the compound co-treated with 2,4-Dichlorophenoxyacetic Acid] results in increased expression of MIOX mRNA (PMID 20566314)
- [Herbicides co-treated with 1-aminomethylphosphonic acid co-treated with mecoprop co-treated with the compound co-treated with 2,4-Dichlorophenoxyacetic Acid] results in increased expression of PLG mRNA (PMID 20566314)
- [Herbicides co-treated with 1-aminomethylphosphonic acid co-treated with mecoprop co-treated with the compound co-treated with 2,4-Dichlorophenoxyacetic Acid] results in decreased expression of PRMT1 mRNA (PMID 20566314)
- [Herbicides co-treated with 1-aminomethylphosphonic acid co-treated with mecoprop co-treated with the compound co-treated with 2,4-Dichlorophenoxyacetic Acid] results in increased expression of RPL10A mRNA (PMID 20566314)
- [Herbicides co-treated with 1-aminomethylphosphonic acid co-treated with mecoprop co-treated with the compound co-treated with 2,4-Dichlorophenoxyacetic Acid] results in decreased expression of RPL21 mRNA (PMID 20566314)
- [Herbicides co-treated with 1-aminomethylphosphonic acid co-treated with mecoprop co-treated with the compound co-treated with 2,4-Dichlorophenoxyacetic Acid] results in increased expression of RPL22 mRNA (PMID 20566314)
- [Herbicides co-treated with 1-aminomethylphosphonic acid co-treated with mecoprop co-treated with the compound co-treated with 2,4-Dichlorophenoxyacetic Acid] results in decreased expression of RPL27 mRNA (PMID 20566314)
- [Herbicides co-treated with 1-aminomethylphosphonic acid co-treated with mecoprop co-treated with the compound co-treated with 2,4-Dichlorophenoxyacetic Acid] results in increased expression of RPL35A mRNA (PMID 20566314)
- [Herbicides co-treated with 1-aminomethylphosphonic acid co-treated with mecoprop co-treated with the compound co-treated with 2,4-Dichlorophenoxyacetic Acid] results in decreased expression of RPL7 mRNA (PMID 20566314)
- [Herbicides co-treated with 1-aminomethylphosphonic acid co-treated with mecoprop co-treated with the compound co-treated with 2,4-Dichlorophenoxyacetic Acid] results in increased expression of RPL8 mRNA (PMID 20566314)
- [Herbicides co-treated with 1-aminomethylphosphonic acid co-treated with mecoprop co-treated with the compound co-treated with 2,4-Dichlorophenoxyacetic Acid] results in increased expression of RPS11 mRNA (PMID 20566314)
- [Herbicides co-treated with 1-aminomethylphosphonic acid co-treated with mecoprop co-treated with the compound co-treated with 2,4-Dichlorophenoxyacetic Acid] results in decreased expression of RPS5 mRNA (PMID 20566314)
- [Herbicides co-treated with 1-aminomethylphosphonic acid co-treated with mecoprop co-treated with the compound co-treated with 2,4-Dichlorophenoxyacetic Acid] results in decreased expression of RPS8A mRNA (PMID 20566314)
- [Herbicides co-treated with 1-aminomethylphosphonic acid co-treated with mecoprop co-treated with the compound co-treated with 2,4-Dichlorophenoxyacetic Acid] results in increased expression of RS2 mRNA (PMID 20566314)
- [Herbicides co-treated with 1-aminomethylphosphonic acid co-treated with mecoprop co-treated with the compound co-treated with 2,4-Dichlorophenoxyacetic Acid] results in decreased expression of RSSA mRNA (PMID 20566314)
- [Herbicides co-treated with 1-aminomethylphosphonic acid co-treated with mecoprop co-treated with the compound co-treated with 2,4-Dichlorophenoxyacetic Acid] results in decreased expression of SC5D mRNA (PMID 20566314)
- [Herbicides co-treated with 1-aminomethylphosphonic acid co-treated with mecoprop co-treated with the compound co-treated with 2,4-Dichlorophenoxyacetic Acid] results in increased expression of SERPINC1 mRNA (PMID 20566314)
- [Herbicides co-treated with 1-aminomethylphosphonic acid co-treated with mecoprop co-treated with the compound co-treated with 2,4-Dichlorophenoxyacetic Acid] results in increased expression of SERPING1 mRNA (PMID 20566314)
- [Herbicides co-treated with 1-aminomethylphosphonic acid co-treated with mecoprop co-treated with the compound co-treated with 2,4-Dichlorophenoxyacetic Acid] results in increased expression of SHMT2 mRNA (PMID 20566314)
- [Herbicides co-treated with 1-aminomethylphosphonic acid co-treated with mecoprop co-treated with the compound co-treated with 2,4-Dichlorophenoxyacetic Acid] results in increased expression of TBT-BP1 mRNA (PMID 20566314)
- [Herbicides co-treated with 1-aminomethylphosphonic acid co-treated with mecoprop co-treated with the compound co-treated with 2,4-Dichlorophenoxyacetic Acid] results in decreased expression of TPT1 mRNA (PMID 20566314)
- [Herbicides co-treated with 1-aminomethylphosphonic acid co-treated with mecoprop co-treated with the compound co-treated with 2,4-Dichlorophenoxyacetic Acid] results in increased expression of TRMT12 mRNA (PMID 20566314)

Compound: acetochlor (MeSH C043377)
